Ortholog: harmonin
KEGG ortholog K21877
Symbol: USH1C

Pathways
  Cadherin signaling (map04519)

Diseases
  Deafness, autosomal recessive (H00605)
  Usher syndrome (H00779)

Functional classification
  KEGG Orthology (KO) > Brite Hierarchies > Protein families: signaling and cellular processes > Cilium and associated proteins
  Cilium and associated proteins > Primary cilia and associated proteins > USH complex and associated proteins

Genes in model organisms
  Homo sapiens (human): USH1C
  Mus musculus (house mouse): Ush1c
  Drosophila melanogaster (fruit fly): CG5921
  Rattus norvegicus (rat): Ush1c
  Danio rerio (zebrafish): ush1c

Cross-references
  GO: 0030507 0051015

References
  Kobayashi I et al. Identification of an autoimmune enteropathy-related 75-kilodalton antigen. Gastroenterology 117:823-30 (1999) doi:10.1016/S0016-5085(99)70340-9
